# MTERF4 (mitochondrial transcription termination factor 4)

Organism: Homo sapiens
Source: CollecTRI2
Regulator class: candidate transcription cofactor
Content: signed links from curated resources and from text mining of abstracts (ExTRI2); counts in brackets are statements of an increase or a decrease

Repressed targets (1):
- ADAM10 (ADAM metallopeptidase domain 10): ExTRI2 (0 up, 3 down); PMID 27894840
